3-amino-4-hydroxybenzoate 2-monooxygenase
Rhea reaction RHEA:68992

Enzyme classification: EC 1.14.13.249, 3-amino-4-hydroxybenzoate 2-monooxygenase
Equation: 3-amino-4-hydroxybenzoate + NADPH + O2 + H(+) = 3-amino-2,4-dihydroxybenzoate + NADP(+) + H2O
Left side:
- 3-amino-4-hydroxybenzoate: CHEBI:60005; formula C7H6NO3, charge -1; SMILES Nc1cc(C(=O)[O-])ccc1O
- NADPH [NADPH(4−)]: CHEBI:57783; formula C21H26N7O17P3, charge -4; SMILES NC(=O)C1=CN([C@@H]2O[C@H](COP(=O)([O-])OP(=O)([O-])OC[C@H]3O[C@@H](n4cnc5c(N)ncnc54)[C@H](OP(=O)([O-])[O-])[C@@H]3O)[C@@H](O)[C@H]2O)C=CC1
- O2 [dioxygen]: CHEBI:15379; formula O2, charge 0; SMILES O=O
- H(+) [hydron]: CHEBI:15378; formula H, charge 1; SMILES [H+]
Right side:
- 3-amino-2,4-dihydroxybenzoate: CHEBI:180657; formula C7H6NO4, charge -1; SMILES Nc1c(O)ccc(C(=O)[O-])c1O
- NADP(+) [NADP(3−)]: CHEBI:58349; formula C21H25N7O17P3, charge -3; SMILES NC(=O)c1ccc[n+]([C@@H]2O[C@H](COP(=O)([O-])OP(=O)([O-])OC[C@H]3O[C@@H](n4cnc5c(N)ncnc54)[C@H](OP(=O)([O-])[O-])[C@@H]3O)[C@@H](O)[C@H]2O)c1
- H2O [water]: CHEBI:15377; formula H2O, charge 0; SMILES O
Reaction SMILES (left to right): NC1=C(O)C=CC(C(=O)[O-])=C1.NC(=O)C1=CN([C@@H]2O[C@H](COP(=O)([O-])OP(=O)([O-])OC[C@H]3O[C@@H](N4C=NC5=C4N=CN=C5N)[C@H](OP(=O)([O-])[O-])[C@@H]3O)[C@@H](O)[C@H]2O)C=CC1.O=O.[H+]>>NC1=C(O)C=CC(C(=O)[O-])=C1O.NC(=O)C1=CC=C[N+]([C@@H]2O[C@H](COP(=O)([O-])OP(=O)([O-])OC[C@H]3O[C@@H](N4C=NC5=C4N=CN=C5N)[C@H](OP(=O)([O-])[O-])[C@@H]3O)[C@@H](O)[C@H]2O)=C1.[H]O[H]
Status: approved, chemically balanced.
Cross-references: MetaCyc RXN-21732; KEGG R12912

Enzymes curated in Swiss-Prot (3 proteins, 2 organisms):
- Streptomyces cremeus: creL, 3-amino-4-hydroxybenzoate 2-monooxygenase (A0A0K2JKU1; physiological direction left-to-right; experimental; PMID:26278892)
- Streptomyces platensis: PtmB3, 3-amino-4-hydroxybenzoate 2-monooxygenase PtmB3 (D8L2V9; curator inference; PMID:21825154); PtnB3, 3-amino-4-hydroxybenzoate 2-monooxygenase PtnB3 (E2CYT2; curator inference; PMID:21825154)

Literature: PMID:21825154, PMID:26689788, PMID:29915173, PMID:26278892
